RNA pseudouridylate synthase domain-containing protein 1 (gene RPUSD1, UniProt Q9UJJ7, HMDBP09198, locus 16p13.3); also called Ribosomal large subunit pseudouridine synthase C-like protein

Organism: Homo sapiens
Type: enzyme
EC: 5.4.99.-
Location: Cytoplasmic
General function: Involved in RNA binding
Domains: PseudoU_synth_2 (PF00849)

Associated metabolites:
Pseudouridine

Gene Ontology:
Function: binding; catalytic activity; nucleic acid binding; isomerase activity; intramolecular transferase activity; rna binding; pseudouridine synthase activity
Process: metabolic process; macromolecule metabolic process; cellular macromolecule metabolic process; rna metabolic process; rna modification; pseudouridine synthesis

References:
PMID 15489334, PMID 15616553, PMID 11157797